MNXR100946: Kynureninase

Reaction: L-alanine (MNXM1105732) + anthranilate (MNXM188) + H(+) (MNXM1) = L-kynurenine (MNXM733142) + H2O (WATER)
Mass and charge balanced.
Compounds:
- L-alanine (MNXM1105732; chebi:57972), C3H7NO2, charge 0, SMILES C[C@H]([NH3+])C(=O)[O-]
- anthranilate (MNXM188; chebi:16567), C7H6NO2, charge -1, SMILES NC1=C(C(=O)[O-])C=CC=C1
- H(+) (MNXM1; mnx:PROTON), H, charge 1, SMILES [H+]
- L-kynurenine (MNXM733142; chebi:57959), C10H12N2O3, charge 0, SMILES NC1=CC=CC=C1C(=O)C[C@H]([NH3+])C(=O)[O-]
- H2O (WATER; mnx:WATER), H2O, charge 0, SMILES [H]O[H]
EC numbers: 3.7.1.3 (kynureninase)

The same reaction in each source database:
- BiGG KYN (Kynureninase): L-Alanine + Anthranilate + H+ = H2O H2O + L Kynurenine C10H12N2O3
- KEGG R00987 (L-kynurenine hydrolase): L-Kynurenine + H2O <=> Anthranilate + L-Alanine
- MetaCyc KYNURENINASE-RXN: L-kynurenine + H2O => anthranilate + L-alanine + H+
- Rhea 16813: L-kynurenine + H2O = anthranilate + L-alanine + H(+)
- SABIO-RK 1281: H2O + L-Kynurenine = L-Alanine + Anthranilate
- ModelSEED rxn00728 (L-Kynurenine hydrolase; Kynureninase; R00987): H2O + L-Kynurenine = L-Alanine + H+ + Anthranilate
- ModelSEED rxn19993 (L-kynurenine hydrolase; KYNURENINASE-RXN.c; kynureninase): H2O + Kynurenine = L-Alanine + H+ + Anthranilate
- VMH KYN: Water + L-kynurenine => h + L-alanine + anthranilate
